Reactions with no subsystem in an organism that the file does not name
Subsystem of Published model mus_musculus, a genome-scale metabolic model of an organism that the file does not name. It holds 163 reactions.

- H2O + ATP → ADP in the cytosol. ATP maintenance, no gene assigned.
- 1-Phosphatidyl-D-myo-inositol → 1-Phosphatidyl-D-myo-inositol_biomass in the cytosol. phosphatidyl-1D-myoinositol drain, no gene assigned.
- 15.55 ATP + 0.033 ATP_biomass + 0.0624 GTP_biomass + 0.0551 CTP_biomass + 0.033 UTP_biomass + 0.0148 dATP_biomass + 0.069 Phosphatidylcholine_biomass + 0.018 Cholesterol_biomass + 0.0099 dGTP_biomass + 0.001 Phosphatidylglycerol_biomass + 0.026 Phosphatidylethanolamine_biomass + 0.0099 dCTP_biomass + 0.0148 dTTP_biomass + 0.008 Sphingomyelin_biomass + 0.279 Amylose_biomass + 0.6 L-Alanyl-tRNA + 0.01 1-Phosphatidyl-D-myo-inositol_biomass + 0.57 L-Lysyl-tRNA + 0.564 L-Leucyl-tRNA + 0.377 L-Arginyl-tRNA(Arg) + 0.322 Glutaminyl-tRNA + 0.538 Glycyl-tRNA(Gly) + 0.138 L-Methionyl-tRNA + 0.43 L-Seryl-tRNA(Ser) + 0.416 L-Valyl-tRNA(Val) + 0.313 L-Prolyl-tRNA(Pro) + 0.003 Phosphatidylserine_biomass + 0.182 L-Tyrosyl-tRNA(Tyr) + 0.143 L-Histidyl-tRNA(His) + 0.386 L-Threonyl-tRNA(Thr) + 0.145 L-Cysteinyl-tRNA(Cys) + 0.324 L-Isoleucyl-tRNA(Ile) + 0.288 L-Asparaginyl-tRNA(Asn) + 0.219 L-Phenylalanyl-tRNA(Phe) + 0.044 L-Tryptophanyl-tRNA(Trp) + 0.003 Cardiolipin_biomass + 0.386 L-Glutamyl-tRNA(Gln) + 0.359 L-Aspartyl-tRNA(Asn) → 15.55 ADP in the cytosol. Biomass synthesis, no gene assigned.
- Phosphatidylcholine → Phosphatidylcholine_biomass in the cytosol. Phosphatidyl-choline drain, no gene assigned.
- Phosphatidylserine → Phosphatidylserine_biomass in the cytosol. Phosphatidyl-serine drain, no gene assigned.
- Phosphatidylethanolamine → Phosphatidylethanolamine_biomass in the cytosol. Phosphatidyl-ethanolamine drain, no gene assigned.
- Cardiolipin → Cardiolipin_biomass in the cytosol. Cardiolipin drain, no gene assigned.
- ATP → ATP_biomass + Pyrophosphate in the cytosol. ATP drain, no gene assigned.
- GTP → Pyrophosphate + GTP_biomass in the cytosol. GTP drain, no gene assigned.
- dATP → Pyrophosphate + dATP_biomass in the cytosol. dATP drain, no gene assigned.
- dGTP → Pyrophosphate + dGTP_biomass in the cytosol. dGTP drain, no gene assigned.
- CTP → Pyrophosphate + CTP_biomass in the cytosol. CTP drain, no gene assigned.
- UTP → Pyrophosphate + UTP_biomass in the cytosol. UTP drain, no gene assigned.
- dCTP → Pyrophosphate + dCTP_biomass in the cytosol. dCTP drain, no gene assigned.
- dTTP → Pyrophosphate + dTTP_biomass in the cytosol. dTTP drain, no gene assigned.
- Cholesterol → Cholesterol_biomass in the cytosol. cholesterol drain, no gene assigned.
- Sphingomyelin → Sphingomyelin_biomass in the cytosol. sphingomyelin drain, no gene assigned.
- Phosphatidylglycerol → Phosphatidylglycerol_biomass in the cytosol. phosphatidyl glycerol drain, no gene assigned.
- Amylose → Amylose_biomass in the cytosol. Glycogen, amylose drain, no gene assigned.
- 4.3 ATP + 0.0585 L-Alanyl-tRNA + 0.0608 L-Lysyl-tRNA + 0.063 L-Leucyl-tRNA + 0.0226 L-Arginyl-tRNA(Arg) + 0.04 Glutaminyl-tRNA + 0.066 Glycyl-tRNA(Gly) + 0.0128 L-Methionyl-tRNA + 0.1064 L-Seryl-tRNA(Ser) + 0.0857 L-Valyl-tRNA(Val) + 0.0717 L-Prolyl-tRNA(Pro) + 0.0288 L-Tyrosyl-tRNA(Tyr) + 0.0229 L-Histidyl-tRNA(His) + 0.1056 L-Threonyl-tRNA(Thr) + 0.0252 L-Cysteinyl-tRNA(Cys) + 0.0329 L-Isoleucyl-tRNA(Ile) + 0.0449 L-Asparaginyl-tRNA(Asn) + 0.0415 L-Phenylalanyl-tRNA(Phe) + 0.0224 L-Tryptophanyl-tRNA(Trp) + 0.0518 L-Glutamyl-tRNA(Gln) + 0.0365 L-Aspartyl-tRNA(Asn) → 4.3 ADP in the cytosol. MAb synthesis, no gene assigned.
- Pyruvate ⇌ Pyruvate_mt in the cytosol. Pyruvate mTransporter, no gene assigned.
- Citrate ⇌ Citrate_mt in the cytosol. Citrate mTransporter, no gene assigned.
- 2-Oxoglutarate_mt + (S)-Malate ⇌ 2-Oxoglutarate + (S)-Malate_mt in the cytosol. Malate-Oxoglutarate mAntiporter, no gene assigned.
- 2-Oxoglutarate + L-Isoleucine → L-Glutamate + 3-Methyl-2-oxopentanoate in the cytosol. R02198, no gene assigned.
- Oxygen ⇌ Oxygen_mt in the cytosol. O2 mDiffusion, no gene assigned.
- CO2 ⇌ CO2_mt in the cytosol. CO2 mDiffusion, no gene assigned.
- GDP_mt + GTP ⇌ GDP + GTP_mt in the cytosol. GTP mTransporter, no gene assigned.
- H+ ⇌ H+_mt in the cytosol. H+ mTransporter, no gene assigned.
- H2O ⇌ H2O_mt in the cytosol. H2O mTransporter, no gene assigned.
- NH3 ⇌ NH3_mt in the cytosol. NH3 mTransporter, no gene assigned.
- Phosphoenolpyruvate ⇌ Phosphoenolpyruvate_mt in the cytosol. PEP mTransporter, no gene assigned.
- L-Palmitoylcarnitine ⇌ L-Palmitoylcarnitine_mt in the cytosol. Palmitoyl-carnitine/carnitine mAntiporter, no gene assigned.
- L-Valine ⇌ L-Valine_mt in the cytosol. Valine mTransporter, no gene assigned.
- L-Proline ⇌ L-Proline_mt in the cytosol. Proline mTransporter, no gene assigned.
- L-Ornithine + L-Citrulline_mt ⇌ L-Ornithine_mt + L-Citrulline in the cytosol. Ornithine-Citrulline mTransporter, no gene assigned.
- L-Ornithine ⇌ L-Ornithine_mt in the cytosol. Ornithine mTransporter, no gene assigned.
- Glycine ⇌ Glycine_mt in the cytosol. Glycine mTransporter, no gene assigned.
- L-Threonine ⇌ L-Threonine_mt in the cytosol. Threonine mTransporter, no gene assigned.
- L-Lysine ⇌ L-Lysine_mt in the cytosol. Lysine mTransporter, no gene assigned.
- L-2-Aminoadipate 6-semialdehyde ⇌ L-2-Aminoadipate 6-semialdehyde_mt in the cytosol. 2-aminoadipate semialdehyde mTransporter, no gene assigned.
- 2-Oxoadipate ⇌ 2-Oxoadipate_mt in the cytosol. 2-oxoadipate mTransporter, no gene assigned.
- Acetoacetate ⇌ Acetoacetate_mt in the cytosol. Acetoacetate mTransporter, no gene assigned.
- 4-Aminobutanoate ⇌ 4-Aminobutanoate_mt in the cytosol. aminobutanoate mTransporter, no gene assigned.
- 5-Amino-2-oxopentanoic acid ⇌ 1-Pyrroline-2-carboxylate in the cytosol. catalytic, no gene assigned.
- 5-Amino-2-oxopentanoic acid ⇌ 5-Guanidino-2-oxopentanoate in the cytosol. catalytic, no gene assigned.
- Oxygen + Hydantoin-5-propionate → N-Carbamyl-L-glutamate in the cytosol. catalytic, no gene assigned.
- N-Carbamyl-L-glutamate → CO2 + NH3 + L-Glutamate in the cytosol. catalytic, no gene assigned.
- UDP-D-galactose → UDP + Galactan in the cytosol. catalytic, no gene assigned.
- L-Glutamate 5-semialdehyde_mt ⇌ (S)-1-Pyrroline-5-carboxylate_mt in the mitochondria. catalytic, no gene assigned.
- L-Glutamate 5-semialdehyde ⇌ (S)-1-Pyrroline-5-carboxylate in the cytosol. catalytic, no gene assigned.
- H2O + CO2 ⇌ H+ + HCO3- in the cytosol. catalytic, no gene assigned.
- ATP + HCO3- + Holo-[carboxylase] → ADP + Carboxybiotin-carboxyl-carrier protein in the cytosol. biotin-carboxyl-carrier-protein:carbon-dioxide ligase (ADP-forming), no gene assigned.
- Acetyl-CoA + Carboxybiotin-carboxyl-carrier protein ⇌ Malonyl-CoA + Holo-[carboxylase] in the cytosol. Acetyl-CoA:carbon-dioxide ligase (ADP-forming), no gene assigned.
- alpha-D-Fucoside → D-Galactose + alpha-D-Glucose in the cytosol. galactosidase, alpha, no gene assigned.
- Monodehydroascorbate ⇌ L-Dehydroascorbate in the cytosol. CytoChrome P45NA, 2, no gene assigned.
- ATP + Tetradecanoic acid → 7 NADH + Pyrophosphate + AMP + 7 Acetyl-CoA + 7 FADH2 in the cytosol. fatty acid degradation, no gene assigned.
- Acetyl-CoA + Carnitine ⇌ O-Acetylcarnitine in the cytosol. Acetyl-CoA:carnitine O-acetyltransferase, no gene assigned.
- ATP + Hexadecanoic acid → 8 NADH + Pyrophosphate + AMP + 8 Acetyl-CoA + 8 FADH2 in the cytosol. fatty acid degradation, no gene assigned.
- ATP + Octadecanoic acid → 9 NADH + Pyrophosphate + AMP + 9 Acetyl-CoA + 9 FADH2 in the cytosol. fatty acid degradation, no gene assigned.
- 0.5 Oxygen + 1.5 ADP + FADH2 → 2.5 H2O + 1.5 ATP in the cytosol. FADH2 ETC, no gene assigned.
- (9Z)-Octadecenoic acid ⇌ Fatty acid in the cytosol. FA conversion, no gene assigned.
- ATP + Fatty acid → Pyrophosphate + AMP + Acyl-CoA in the cytosol. acyl-CoA synthesis, no gene assigned.
- 2 NADPH + Malonyl-[acyl-carrier protein] + Hexadecanoyl-[acp] → H2O + CO2 + Acyl-carrier protein + Octadecanoyl-[acyl-carrier protein] in the cytosol. C18 fatty acid syntehesis, no gene assigned.
- ATP + (9Z)-Octadecenoic acid → Pyrophosphate + AMP + Octadecenoyl-CoA in the cytosol. C18 fatty acid-CoA synthesis, no gene assigned.
- Octadecenoyl-CoA ⇌ Octadecenoyl-CoA_mt in the cytosol. Octadecenoyl-CoA mTransporter, no gene assigned.
- Oxygen + 2 6-Hydroxynicotinate → 2 CO2 + 2 2,5-Dihydroxypyridine in the cytosol. 6-Hydroxynicotinate, hydrogen-donor:oxygen oxidoreductase, no gene assigned.
- 2 Glutathione ⇌ NADH + H+ + Glutathione disulfide in the cytosol. glutathione:NAD+ oxidoreductase, no gene assigned.
- AMP + UTP → ADP + UDP in the cytosol. Uridine triphosphate:AMP phosphotransferase, no gene assigned.
- 2 Oxygen + 5-(2'-Carboxyethyl)-4,6-dihydroxypicolinate → NH3 + 2-Oxoglutarate + Oxaloacetate in the cytosol. R00356, no gene assigned.
- Succinate ⇌ Fumarate + FADH2 in the cytosol. Succinate:(acceptor) oxidoreductase, no gene assigned.
- H2O + Oxygen + L-Arginine → NH3 + H2O2 + 2-Oxoarginine in the cytosol. R00556, no gene assigned.
- H2O2 + Methanol → 2 H2O + Formaldehyde in the cytosol. Hydorogen-peroxide:hydrogen-peroxide oxidoreductase, no gene assigned.
- 1L-myo-Inositol 1-phosphate ⇌ alpha-D-Glucose 6-phosphate in the cytosol. 1L-myo-Inositol-1-phosphate lyase (isomerizing), no gene assigned.
- 3'-Phosphoadenylyl sulfate + Phenol → Adenosine 3',5'-bisphosphate + Aryl sulfate in the cytosol. 3'-Phosphoadenylylsulfate:phenol sulfotransferase, no gene assigned.
- 3'-Phosphoadenylyl sulfate + Heparin-glucosamine ⇌ Adenosine 3',5'-bisphosphate + Heparin-glucosamine 3-O-sulfate in the cytosol. 3'-Phosphoadenylylsulfate:heparin-glucosamine 3-O-sulfotransferase, no gene assigned.
- 3'-Phosphoadenylyl sulfate + Heparan sulfate alpha-D-glucosaminide ⇌ Adenosine 3',5'-bisphosphate + [Heparan sulfate]-glucosamine 3-sulfate in the cytosol. 3'-phosphoadenylyl-sulfate:[heparan sulfate]-glucosamine, no gene assigned.
- Citrate ⇌ Isocitrate in the cytosol. citrate hydro-lyase, no gene assigned.
- H2O + Triacylglycerol → Carboxylate + Diacylglycerol in the cytosol. triacylglycerol acylhydrolase, no gene assigned.
- H2O + 3-Phospho-D-glyceroyl phosphate → 3-Phospho-D-glycerate in the cytosol. 3-Phospho-D-glyceroyl phosphate phosphohydrolase, no gene assigned.
- Lactose → H2O + Lactose 6-phosphate in the cytosol. Lactose 6-phosphate galactohydrolase, no gene assigned.
- H2O + ATP → ADP in the cytosol. R01719, no gene assigned.
- 3beta-Hydroxyandrost-5-en-17-one → NADPH + H+ + Androst-4-ene-3,17-dione in the cytosol. 3beta-Hydroxyandrost-5-en-17-one:NADP+ 3-oxidoreductase, no gene assigned.
- N-Acetyl-D-glucosamine 6-phosphate ⇌ N-Acetyl-D-glucosamine 1-phosphate in the cytosol. N-Acetyl-D-glucosamine 1-phosphate 1,6-phosphomutase, no gene assigned.
- UTP + N-Acetyl-D-glucosamine 1-phosphate → Pyrophosphate + UDP-N-acetyl-D-glucosamine in the cytosol. UTP:N-acetyl-alpha-D-glucosamine-1-phosphate uridylyltransferase, no gene assigned.
- 2 Ferricytochrome c_mt + Ubiquinol_mt ⇌ 2 Ferrocytochrome c_mt + Ubiquinone_mt in the mitochondria. Ubiquinol:ferricytochrome-c oxidoreductase, no gene assigned.
- Ubiquinol ⇌ NADH + H+ in the cytosol. NADH:ubiquinone oxidoreductase, no gene assigned.
- Ubiquinol ⇌ 2 H+ in the cytosol. NADH:ubiquinone oxidoreductase, no gene assigned.
- 3'-Phosphoadenylyl sulfate + Chondroitin → Adenosine 3',5'-bisphosphate + Chondroitin 4-sulfate in the cytosol. 3'-Phosphoadenylylsulfate:chondroitin 4'-sulfotransferase, no gene assigned.
- Pregnenolone ⇌ NADPH + H+ + Progesterone in the cytosol. Pregnenolone:NADP+ 3-oxidoreductase, no gene assigned.
- 3-Dehydroxycarnitine → Carnitine in the cytosol. 3-Dehydroxycarnitine:oxygen oxidoreductase (3-hydroxylating), no gene assigned.
- H2O + D-Xylono-1,4-lactone ⇌ D-Xylonate in the cytosol. D-Xylono-1,4-lactone lactonohydrolase, no gene assigned.
- 3'-Phosphoadenylyl sulfate + 2-Aminoacrylate → Adenosine 3',5'-bisphosphate + L-Cysteate in the cytosol. 3'-Phosphoadenylylsulfate:2-Aminoacrylate sulfotransferase, no gene assigned.
- Androst-5-ene-3beta,17beta-diol → NADPH + H+ + Testosterone in the cytosol. Testosterone delta5-delat4-isomerase;, no gene assigned.
- ATP + N-Acyl-D-mannosamine → ADP + N-Acyl-D-mannosamine 6-phosphate in the cytosol. ATP:N-acyl-D-mannosamine 6-phosphotransferase, no gene assigned.
- Oxygen + 2 2-Methylpropanoyl-CoA → 2 H2O + 2 2-Methylprop-2-enoyl-CoA in the cytosol. 2-Methylpropanoyl-CoA:oxygen 2,3-oxidoreductase, no gene assigned.
- H2O + N-Acetyl-D-mannosamine 6-phosphate → N-Acetyl-D-mannosamine in the cytosol. rxn01952, no gene assigned.
- dTDP-glucose → H2O + dTDP-4-dehydro-6-deoxy-alpha-D-Glucose in the cytosol. dTDPglucose 4,6-hydro-lyase, no gene assigned.
- 11beta,17alpha,21-Trihydroxypregnenolone → NADPH + H+ + Cortisol in the cytosol. Cortisol delta5-delat4-isomerase, no gene assigned.
- H2O + 2-Propyn-1-al → NADH + H+ + Propynoate in the cytosol. 2-Propyn-1-al:NAD+ oxidoreductase, no gene assigned.
- Oxygen + 4-Coumarate → H2O + 3,4-Dihydroxy-trans-cinnamate in the cytosol. 4-Coumarate:oxygen oxidoreductase, no gene assigned.
- H2O + dTDP-glucose → 2 NADPH + 2 H+ + dTDP-D-glucuronate in the cytosol. dTDP-D-glucose dehydrogenase, plant, no gene assigned.
- dTDP-glucose ⇌ dTDP-galactose in the cytosol. dTDPglucose 4-epimerase, no gene assigned.
- tRNA uridine ⇌ tRNA pseudouridine in the cytosol. tRNA-uridine uracilmutase, no gene assigned.
- 2 Pyruvate → CO2 + 2-Acetolactate in the cytosol. 2-Acetolactate pyruvate-lyase (carboxylating), no gene assigned.
- NADPH + beta-D-Galactose ⇌ 3-Keto-beta-D-galactose in the cytosol. R03113, no gene assigned.
- ATP_mt + CoA_mt + 3-Hydroxypropanoate_mt → ADP_mt + Orthophosphate_mt + 3-Hydroxypropionyl-CoA_mt in the mitochondria. rxn02260, no gene assigned.
- H2O + alpha-L-Fucoside → Alcohol + 6-Deoxy-L-galactose in the cytosol. alpha-L-fucoside fucohydrolase, no gene assigned.
- 3'-Phosphoadenylyl sulfate + Alcohol → Adenosine 3',5'-bisphosphate + Alkyl sulfate in the cytosol. rxn05877, no gene assigned.
- Oxygen + 2 (S)-2-Methylbutanoyl-CoA → 2 H2O + 2 2-Methylbut-2-enoyl-CoA in the cytosol. (S)-2-methylbutanoyl-CoA:oxygen 2,3-oxidoreductase, no gene assigned.
- trans-4-Hydroxy-L-proline → FADH2 + L-1-Pyrroline-3-hydroxy-5-carboxylate in the cytosol. trans-4-Hydroxy-L-proline:NAD+ oxidoreductase, no gene assigned.
- 17alpha-Hydroxypregnenolone ⇌ NADPH + H+ + 17alpha-Hydroxyprogesterone in the cytosol. 17alpha-Hydroxypregnenolone:NADP+ 3-oxidoreductase, no gene assigned.
- NADH + H+ + 17alpha-Hydroxyprogesterone → 17alpha,20alpha-Dihydroxypregn-4-en-3-one in the cytosol. 17alpha,2NAalpha-Dihydroxypregn-4-en-3-one:NAD+ 2NA-oxidoreductase, no gene assigned.
- H2O + 3-beta-D-Galactosyl-sn-glycerol → Glycerol + Galactose in the cytosol. Galactosylglycerol galactohydrolase, no gene assigned.
- Reduced Vitamin K → NADH + H+ + Vitamin K in the cytosol. NADH:(quinone-acceptor) oxidoreductase, no gene assigned.
- Dithiothreitol + Vitamin K epoxide → H2O + Oxidized dithiothreitol + Vitamin K in the cytosol. Vitamin K:oxidized-dithiothreitol oxidoreductase, no gene assigned.
- ATP + Ubiquitin + Protein lysine → Pyrophosphate + AMP + Protein N-ubiquityllysine in the cytosol. Ubiquitin:protein-lysine N -ligase (AMP-forming), no gene assigned.
- H2O + N-Acetylmuramoyl-Ala → L-Alanine + N-Acetyl-D-muramoate in the cytosol. N-Acetylmuramoyl-Ala amidohydrolase, no gene assigned.
- 21-Hydroxypregnenolone → NADPH + H+ + 11-Deoxycorticosterone in the cytosol. 21-Hydroxypregnenolone:NADP+ 3-oxidoreductase, no gene assigned.
- CTP + L-Cysteine + D-4'-Phosphopantothenate → CDP + (R)-4'-Phosphopantothenoyl-L-cysteine in the cytosol. #N/A, no gene assigned.
- Heparosan-N-sulfate D-glucuronate ⇌ Heparosan-N-sulfate L-iduronate in the cytosol. Heparosan-N-sulfate D-glucuronate glucurono-5-epimerase, no gene assigned.
- CoA_mt + 3alpha,7alpha-Dihydroxy-5beta-cholestanoyl-CoA_mt → Propanoyl-CoA_mt + Chenodeoxycholoyl-CoA_mt in the mitochondria. Propanoyl-CoA:acetyl-CoA C-acyltransferase, no gene assigned.
- ATP + 3alpha,7alpha,12alpha-Trihydroxy-5beta-cholestanoate → Pyrophosphate + AMP + 3alpha,7alpha,12alpha-Trihydroxy-5beta-cholestanoyl-CoA in the cytosol. 3alpha,7alpha,12alpha-Trihydroxy-5beta-cholestanate:CoA ligase, no gene assigned.
- 4alpha-Methylcholesta-8-en-3beta-ol → Methostenol in the cytosol. 4alpha-Methylcholesta-8-en-3beta-ol delta7-delta8-isomerase, no gene assigned.
- 2 Pyruvate → CO2 + 2-Acetolactate in the cytosol. (S)-2-Acetolactate pyruvate-lyase (carboxylating), no gene assigned.
- 16alpha-Hydroxydehydroepiandrosterone → NADPH + H+ + 16alpha-Hydroxyandrost-4-ene-3,17-dione in the cytosol. 16alpha-Hydroxyandrost-4-ene-3,17-dione delta5-delat4-isomerase;, no gene assigned.
- Oxygen + (S)-N-Methylcoclaurine → H2O + 3'-Hydroxy-N-methyl-(S)-coclaurine in the cytosol. Monophenol,L-dopa:oxygen oxidoreductase, no gene assigned.
- 11beta-Hydroxyandrost-4-ene-3,17-dione → NADH + H+ + Adrenosterone in the cytosol. 11beta-Hydroxyandrost-4-ene-3,17-dione:NADP+ 11-oxidoreductase, no gene assigned.
- H2O + ATP + Selenomethionine → Pyrophosphate + Se-Adenosylselenomethionine in the cytosol. ATP:L-methione S-adenosyltransferase, no gene assigned.
- Se-Adenosylselenomethionine + R → Se-Adenosylselenohomocysteine + CH3-R in the cytosol. rxn06818, no gene assigned.
- H2O + Se-Adenosylselenohomocysteine → Adenosine + Selenohomocysteine in the cytosol. Se-Adenosylselenohomocysteine hydrolase, no gene assigned.
- L-Serine + Selenohomocysteine → H2O + Selenocystathionine in the cytosol. L-Serine hydro-lyase (adding homocysteine), no gene assigned.
- H2O + Selenocystathionine → NH3 + 2-Oxobutanoate + Selenocysteine in the cytosol. Selenocystathionine Lysteine-lyase (deaminating), no gene assigned.
- 2-Oxobutanoate ⇌ 2-Oxobutanoate_mt in the cytosol. 2-Oxobutanoate mTransporter, no gene assigned.
- Pyruvate + 2-Oxobutanoate → CO2 + (S)-2-Aceto-2-hydroxybutanoate in the cytosol. (S)-2-Aceto-2-hydroxybutanoate pyruvate-lyase (carboxylating), no gene assigned.
- NADPH + Oxygen + H+ + 5-Cholestene → H2O + 5,6beta-Epoxy-5beta-cholestane in the cytosol. rxn03277, no gene assigned.
- 3alpha,7alpha,26-Trihydroxy-5beta-cholestane → NADH + 3alpha,7alpha-Dihydroxy-5beta-cholestan-26-al in the cytosol. rxn03282, no gene assigned.
- H2O + 3alpha,7alpha-Dihydroxy-5beta-cholestan-26-al → NADH + H+ + 3alpha,7alpha-Dihydroxy-5beta-cholestanate in the cytosol. 3alpha,7alpha-Dihydroxy-5beta-cholestan-26-al:NAD+ oxidoreductase, no gene assigned.
- ATP + 3alpha,7alpha-Dihydroxy-5beta-cholestanate → Pyrophosphate + AMP + 3alpha,7alpha-Dihydroxy-5beta-cholestanoyl-CoA in the cytosol. 3alpha,7alpha-Dihydroxy-5beta-cholestanate:CoA ligase (AMP-forming), no gene assigned.
- 3alpha,7alpha-Dihydroxy-5beta-cholestanoyl-CoA → Propanoyl-CoA + Chenodeoxycholoyl-CoA in the cytosol. Propanoyl-CoA:acetyl-CoA C-acyltransferase, no gene assigned.
- Tetrahydrocorticosterone → NADH + H+ + 3alpha,21-Dihydroxy-5beta-pregnane-11,20-dione in the cytosol. Tetrahydrocorticosterone:NADP+ 11-oxidoreductase, no gene assigned.
- 17alpha,21-Dihydroxypregnenolone → NADPH + H+ + 11-Deoxycortisol in the cytosol. 11-Deoxycortisol delta5-delat4-isomerase, no gene assigned.
- ATP + Adenylylselenate → ADP + 3'-Phosphoadenylylselenate in the cytosol. ATP:adenylylsulfate 3'-phosphotransferase, no gene assigned.
- (5-L-Glutamyl)-peptide + Se-Methylselenocysteine → Peptide + gamma-Glutamyl-Se-methylselenocysteine in the cytosol. (5-L-glutamyl)-peptide:Se-Methylselenocysteine 5-glutamyltransferase, no gene assigned.
- ATP + NH3 + Undecaprenyl-diphospho-N-acetylmuramoyl-(N-acetylglucosamine)-L-alanyl-D-glutamyl-L-lysyl-D-alanyl-D-alanine → ADP + Undecaprenyl-diphospho-N-acetylmuramoyl-(N-acetylglucosamine)-L-alanyl-D-glutaminyl-L-lysyl-D-alanyl-D-alanine in the cytosol. Undecaprenyl-diphospho-N-acetylmuramoyl-(N-acetylglucosamine)-, no gene assigned.
- ATP + NH3 + Undecaprenyl-diphospho-N-acetylmuramoyl-(N-acetylglucosamine)-L-alanyl-D-glutamyl-meso-2,6-diaminopimeloyl-D-alanyl-D-alanine → ADP + Undecaprenyl-diphospho-N-acetylmuramoyl-(N-acetylglucosamine)-L-alanyl-D-glutaminyl-meso-2,6-diaminopimeloyl-D-alanyl-D-alanine in the cytosol. Undecaprenyl-diphospho-N-acetylmuramoyl-(N-acetylglucosamine)-, no gene assigned.
- Phosphonoacetaldehyde + Methylcobalamin → Vitamin B12 + 2-Hydroxypropylphosphonate in the cytosol. R05201, no gene assigned.
- Reduced ferredoxin → NADH + H+ + Oxidized ferredoxin in the cytosol. Ferredoxin:NAD oxidoreductase, no gene assigned.
- Phosphatidylethanolamine + (GlcN)1(Ino(acyl)-P)1(Man)4(EtN)1(P)1 → Diacylglycerol + (GlcN)1(Ino(acyl)-P)1(Man)4(EtN)2(P)2 in the cytosol. R05923, no gene assigned.
- 5,6-Dihydroxyindole-2-carboxylate → Melanin in the cytosol. R06612, no gene assigned.
- Acceptor_mt + FADH2_mt ⇌ FAD_mt + Reduced acceptor_mt in the mitochondria. FADH2-acceptor transhydrogenase, no gene assigned.
- FAD_mt + Succinate_mt ⇌ Fumarate_mt + FADH2_mt in the mitochondria. Succinate:(acceptor) oxidoreductase, no gene assigned.
- FAD_mt + 3alpha,7alpha-Dihydroxy-5beta-cholestanoyl-CoA_mt → FADH2_mt + 3alpha,7alpha-Dihydroxy-5beta-cholest-24-enoyl-CoA_mt in the mitochondria. rxn03129, no gene assigned.
- FAD_mt + 3alpha,7alpha,12alpha-Trihydroxy-5beta-cholestanoyl-CoA_mt → FADH2_mt + 3alpha,7alpha,12alpha-Trihydroxy-5beta-cholest-24-enoyl-CoA_mt in the mitochondria. rxn03148, no gene assigned.
- Acceptor + FADH2 ⇌ Reduced acceptor in the cytosol. FADH2-acceptor transhydrogenase, no gene assigned.
- Oxygen + Reduced acceptor + Squalene → H2O + Acceptor + (S)-2,3-Epoxysqualene in the cytosol. Squalene,hydrogen-donor:oxygen oxidoreductase (2,3-epoxidizing), no gene assigned.
- H2O + Acceptor + 4-Hydroxybenzoate → Oxygen + Reduced acceptor + 4-Hydroxybenzaldehyde in the cytosol. rxn05959, no gene assigned.
- Reduced acceptor + Aldosterone → Acceptor + 11beta,21-Dihydroxy-3,20-oxo-5beta-pregnan-18-al in the cytosol. 11beta,21-Dihydroxy-3,2NA-oxo-5beta-pregnan-18-al:(acceptor), no gene assigned.
- Acceptor + 2,6-Dihydroxycyclohexane-1-carboxyl-CoA → Reduced acceptor + 6-Oxo-2-hydroxycyclohexane-1-carboxyl-CoA in the cytosol. rxn06939, no gene assigned.
- Reduced acceptor + Corticosterone → Acceptor + 11beta,21-Dihydroxy-5beta-pregnane-3,20-dione in the cytosol. 11beta,21-Dihydroxy-5beta-pregnane-3,2NA-dione:(acceptor), no gene assigned.
- Reduced acceptor + 7alpha,12alpha-Dihydroxycholest-4-en-3-one → Acceptor + 7alpha,12alpha-Dihydroxy-5alpha-cholestan-3-one in the cytosol. 3-oxo-5alpha-steroid:(acceptor) delta4-oxidoreductase, no gene assigned.
- Reduced acceptor + 11-Dehydrocorticosterone → Acceptor + 21-Hydroxy-5beta-pregnane-3,11,20-trione in the cytosol. 21-Hydroxy-5beta-pregnane-3,11,2NA-trione:(acceptor), no gene assigned.
- Oxygen + 4 Ferrocytochrome c → 2 H2O + 4 Ferricytochrome c in the cytosol. Ferrocytochrome-c:oxygen oxidoreductase, no gene assigned.
- 2 Ferricytochrome c + Ubiquinol ⇌ 2 Ferrocytochrome c in the cytosol. Ubiquinol:ferricytochrome-c oxidoreductase, no gene assigned.